2-Hydroxy-6-oxo-6-(2-carboxyphenyl)-hexa-2,4-dienoate (cpd14980) in ModelSEED biochemistry

formula C13H8O6, charge -2, mass 260.0; SMILES O=C([O-])/C(O)=C\C=C/C(=O)c1ccccc1C(=O)[O-]; InChIKey LROHOEZLJWAKQY-TZFLZTJBSA-L

KEGG C16264

Formed in:
- O2 + 2,3-Dihydroxy-2'-carboxybiphenyl => H+ + 2-Hydroxy-6-oxo-6-(2-carboxyphenyl)-hexa-2,4-dienoate (rxn07608, EC 1.13.-.-)
Consumed in:
- H2O + 2-Hydroxy-6-oxo-6-(2-carboxyphenyl)-hexa-2,4-dienoate => H+ + Oxopent-4-enoate + Phthalate (rxn07609, EC 3.7.1.-)